# Zeb2 (zinc finger E-box binding homeobox 2)

Organism: Mus musculus
Source: TRRUST v2
Content: regulatory links found by sentence-based text mining and checked by hand

Repressed targets (1):
- Cdh1 (cadherin 1): PMID 12714599, 17615296, 17655524, 20682777, 12761851, 22775504

Targets, direction not stated (1):
- Ocln (occludin): PMID 24573695
